MNXR182356: RXN0-3381.c.metaexp.NADP_NADPH

Reaction: Cr(6+) + O2 + 2 NADPH = Cr(3+) + 2 NADP(+) + H2O2
Not balanced or not checked.
Compounds:
- Cr(6+) (MNXM16698; chebi:33007), Cr, charge 6, SMILES [Cr+6]
- O2 (MNXM735438; chebi:15379), O2, charge 0, SMILES O=O
- NADPH (MNXM738702; chebi:57783), C21H26N7O17P3, charge -4, SMILES NC(=O)C1=CN([C@@H]2O[C@H](COP(=O)([O-])OP(=O)([O-])OC[C@H]3O[C@@H](N4C=NC5=C4N=CN=C5N)[C@H](OP(=O)([O-])[O-])[C@@H]3O)[C@@H](O)[C@H]2O)C=CC1
- Cr(3+) (MNXM46641; chebi:49544), Cr, charge 3, SMILES [Cr+3]
- NADP(+) (MNXM5; chebi:58349), C21H25N7O17P3, charge -3, SMILES NC(=O)C1=CC=C[N+]([C@@H]2O[C@H](COP(=O)([O-])OP(=O)([O-])OC[C@H]3O[C@@H](N4C=NC5=C4N=CN=C5N)[C@H](OP(=O)([O-])[O-])[C@@H]3O)[C@@H](O)[C@H]2O)=C1
- H2O2 (MNXM732620; chebi:16240), H2O2, charge 0, SMILES [H]OO[H]

The same reaction in each source database:
- ModelSEED rxn37433 (RXN0-3381.c.metaexp.NADP_NADPH): 2 NADPH + O2 + Chromium (VI) = 2 NADP + H2O2 + Chromium (III)
